Organism: Homo sapiens
Source: CORUM
Cell line: HEK293 cells
Purification: coimmunoprecipitation; fluorescence microscopy; confocal microscopy
Reference: PMID 15505207

Subunits (2):
- TOR1A (torsin family 1 member A): Torsin-1A
- SLC6A3 (solute carrier family 6 member 3): Sodium-dependent dopamine transporter

Complex: SLC6A3-TOR1A complex
torsinA (TOR1A) can regulate the cellular trafficking of the dopamine transporter (SLC6A3).
Functions: regulation of dopamine uptake involved in synaptic transmission
